Reactions of a LIPID MAPS pathway map (mouse):

Glycerol-3-P => 1-acyl-PA; enzyme: Gpam
Glycerol-3-P => 2-acyl-PA; enzyme: Pnpla3
1-acyl-PA => PA(34:0); enzyme: Agpat6
2-acyl-PA => PA(34:0)
PA(34:0) => CDP-DAG; enzyme: Cds1
CDP-DAG => PI(34:0); enzyme: Cdipt
CDP-DAG => GPGroP
GPGroP => PG(34:0)
PG(34:0) + CDP-DAG => Cardiolipin; enzyme: Cls
PA(34:0) => DG(16:0/18:0)_16:0; enzyme: Ppap2a
DG(16:0/18:0)_16:0 => PA(34:0); enzyme: Dgkz
DG(16:0/18:0)_16:0 + CDP-Choline => PC(34:0); enzyme: Chpt1
Choline-P => CDP-Choline; enzyme: Pcyt1a
Choline => Choline-P; enzyme: Chkb
PC(34:0) => Choline + PA(34:0); enzyme: Pld1
PE-(Me)2 => PC(34:0)
PEMe => PE-(Me)2
PE(34:0) => PEMe; enzyme: Pemt
CDP-Etn => PE(34:0)
Etn-P => CDP-Etn; enzyme: Pcyt2
1-acyl-PE => PE(34:0); enzyme: Pla2g1b
PC(34:0) => 1-acyl-PC; enzyme: Pla2g1b
PC(34:0) => PS(34:0); enzyme: Ptdss1
PS(34:0) => PE(34:0); enzyme: Ptdss2
PS(34:0) => PE(34:0); enzyme: Pisd
Etn => Etn-P; enzyme: Etnk1
PE(34:0) => PA(34:0); enzyme: Pld1

The entry described above is Glycerolipid/phospholipid pathway (acyl chain 34:0) (GP_C34_0_mouse_v4_lipids_2).